Curated chemical-gene interactions, Comparative Toxicogenomics Database
Organism: Homo sapiens

The compound results in decreased expression of mRNA:
- BTG1, BTG2, CCN2, CCNG2, CDK7, CDK9, CDKN1B, CDKN1C, CDKN2C, COL1A1, COL1A2, COL3A1, FGF2, FGF9, GAS1, IFNGR1, IL15, JAK2, KEAP1, MARCKS, OXR1, OXSR1, SMAD1, SMURF1, SOCS1, STAT1, TGFB2, TRAF4, VCAM1 (PMID 17459161)

The compound results in increased expression of mRNA:
- CCL8, CX3CR1, CXCL10, CXCL8, CXCL9, GDF15, HGF, IL6, JUN, KLF7, NAMPT, NQO1, PIPOX, SOCS3, SOD2, STC1, VEGFA (PMID 17459161)
- HBEGF (PMID 11159045)
- IFNB1 (PMID 18322232)

The compound affects the expression of mRNA:
- BMP2, CCNT2, CD44, DUSP6, EGR1, EGR3, GATA6, GBP1, IRF1, LYST, NEDD9, SLC2A3, SPRED2 (PMID 17459161)

The compound results in increased expression of protein:
- CXCL8, TNF (PMID 9707512)
- CDC25C (PMID 33913241)
- HBEGF (PMID 11159045)

The compound results in decreased expression of protein:
- CDH1 (PMID 38479551)
- CDKN1A (PMID 33913241)

The compound results in increased activity of protein:
- MAPK1, MAPK3 (PMID 12676768)

Interactions in context:
- acetovanillone inhibits the reaction [the compound results in increased expression of CXCL10 mRNA] (PMID 18322232)
- Allopurinol inhibits the reaction [the compound results in increased expression of CXCL10 mRNA] (PMID 18322232)
- Acetylcysteine inhibits the reaction [the compound results in increased expression of CXCL8 protein] (PMID 9707512)
- tetramethylthiourea inhibits the reaction [the compound results in increased expression of CXCL8 protein] (PMID 9707512)
- 2-(2-amino-3-methoxyphenyl)-4H-1-benzopyran-4-one inhibits the reaction [the compound results in increased expression of HBEGF mRNA] (PMID 11159045, 12676768)
- Acetylcysteine inhibits the reaction [the compound results in increased expression of HBEGF mRNA] (PMID 12676768)
- RTKI cpd inhibits the reaction [the compound results in increased expression of HBEGF mRNA] (PMID 11159045)
- SB 203580 inhibits the reaction [the compound results in increased expression of HBEGF mRNA] (PMID 11159045, 12676768)
- acetovanillone inhibits the reaction [the compound results in increased expression of IFNB1 mRNA] (PMID 18322232)
- Allopurinol inhibits the reaction [the compound results in increased expression of IFNB1 mRNA] (PMID 18322232)
- IFNB1 protein affects the reaction [the compound results in increased activity of STAT1 protein] (PMID 18322232)
- JAK1 protein affects the reaction [the compound results in increased activity of STAT1 protein] (PMID 18322232)
- acetovanillone inhibits the reaction [the compound results in increased phosphorylation of STAT1 protein] (PMID 18322232)
- Allopurinol inhibits the reaction [the compound results in increased phosphorylation of STAT1 protein] (PMID 18322232)
- Hydrogen Peroxide affects the reaction [the compound results in increased phosphorylation of and results in increased activity of STAT1 protein] (PMID 18322232)
- the compound results in increased activity of and results in increased phosphorylation of STAT1 protein (PMID 18322232)

Effects on cell and tissue processes:
- the compound affects amino sugar metabolic process, in Lung, Bronchi, Epithelial Cells, Cell Line (PMID 38479551)
- the compound results in decreased aspartate metabolic process, in Lung, Bronchi, Epithelial Cells, Cell Line (PMID 38479551)
- the compound results in decreased cell redox homeostasis, in Lung, Bronchi, Epithelial Cells, Cell Line (PMID 38479551)
- the compound results in decreased dTTP metabolic process, in Lung, Bronchi, Epithelial Cells, Cell Line (PMID 38479551)
- the compound results in decreased glutamine metabolic process, in Lung, Bronchi, Epithelial Cells, Cell Line (PMID 38479551)
- the compound results in increased glycerol to glycerone phosphate metabolic process, in Lung, Bronchi, Epithelial Cells, Cell Line (PMID 38479551)
- the compound affects glycosphingolipid metabolic process, in Lung, Bronchi, Epithelial Cells, Cell Line (PMID 38479551)
- the compound affects GPI anchor biosynthetic process, in Lung, Bronchi, Epithelial Cells, Cell Line (PMID 38479551)
- the compound affects heparan sulfate proteoglycan catabolic process, in Lung, Bronchi, Epithelial Cells, Cell Line (PMID 38479551)
- the compound results in decreased lactate metabolic process, in Lung, Bronchi, Epithelial Cells, Cell Line (PMID 38479551)
- the compound results in decreased methionine biosynthetic process, in Lung, Bronchi, Epithelial Cells, Cell Line (PMID 38479551)
- the compound affects N-acetylneuraminate metabolic process, in Lung, Bronchi, Epithelial Cells, Cell Line (PMID 38479551)
- the compound results in increased negative regulation of glutamate metabolic process, in Lung, Bronchi, Epithelial Cells, Cell Line (PMID 38479551)
- the compound results in increased negative regulation of mitochondrial membrane potential, in Lung, Bronchi, Epithelial Cells, Cell Line (PMID 38479551)
- the compound results in increased positive regulation of mitochondrial depolarization, in Lung, Bronchi, Epithelial Cells, Cell Line (PMID 38479551)
- the compound affects pyrimidine nucleoside metabolic process, in Lung, Bronchi, Epithelial Cells, Cell Line (PMID 38479551)
- the compound affects pyruvate metabolic process, in Lung, Bronchi, Epithelial Cells, Cell Line (PMID 38479551)
- the compound affects regulation of unsaturated fatty acid biosynthetic process, in Lung, Bronchi, Epithelial Cells, Cell Line (PMID 38479551)
- the compound results in decreased spermine biosynthetic process, in Lung, Bronchi, Epithelial Cells, Cell Line (PMID 38479551)
- the compound results in increased sphinganine biosynthetic process, in Lung, Bronchi, Epithelial Cells, Cell Line (PMID 38479551)
- the compound affects tricarboxylic acid cycle, in Lung, Bronchi, Epithelial Cells, Cell Line (PMID 38479551)
- the compound results in increased vitamin D3 biosynthetic process, in Lung, Bronchi, Epithelial Cells, Cell Line (PMID 38479551)
- the compound affects vitamin D3 metabolic process, in Lung, Bronchi, Epithelial Cells, Cell Line (PMID 38479551)

Compound: vanadium pentoxide (MeSH C066075)
